# AXIN1
Organism: Homo sapiens

Complexes listed under this subunit:
AXIN1 x4 [PDB; PDB:7y1p]
AXIN1, APC [PDB; PDB:1emu]
DVL2, AXIN1 [PDB; PDB:6jck]
AXIN1 x4, SIAH1 x4 [PDB; PDB:5wzz]
AXIN1, GSK3A [PDB; PDB:7sxf, PDB:7sxg]
CCD1-Axin complex: AXIN1, DIXDC1 [Compleat; PMID 15262978]
Mekk1-Axin complex: AXIN1, MAP3K1 [Compleat; PMID 15262978]
Axin-Mekk4 complex: AXIN1, MAP3K4 [Compleat; PMID 15262978]
DAXX-AXIN complex: AXIN1, DAXX [CORUM, Compleat; PMID 17210684]
Axin-SMAD3 complex: AXIN1, SMAD3 [CORUM, Compleat; PMID 11438668]
AXIN-MEKK4-CCD1 complex: AXIN1, DIXDC1, MAP3K4 [CORUM, Compleat; PMID 15262978]
TGF-beta receptor I-Axin-SMAD3 complex: AXIN1, TGFBR1, SMAD3 [CORUM, Compleat; PMID 11438668]
Beta-catenin destruction core complex, APC2-AXIN1-GSK3A variant: AXIN1, APC2, CSNK1A1, GSK3A [ComplexPortal; PMID 23169527, 25200911, 14755292]
Beta-catenin destruction core complex, APC-AXIN1-GSK3A variant: AXIN1, APC, CSNK1A1, GSK3A [ComplexPortal; PMID 23169527, 25200911, 14755292; PDB:1emu]
v-ATPase-Ragulator-AXIN/LKB1-AMPK complex: AXIN1, LAMTOR5, ATP6V1B2, ATP6V0C, ATP6V1A, PRKAG1, ATP6V0D1, LAMTOR4, PRKAA1, STK11, LAMTOR1, LAMTOR3, LAMTOR2, PRKAB1 [CORUM; PMID 25002183]